# 2-methylpropanoyl-CoA CoA-carbonylmutase
KEGG reaction R01181

Equation:
2-Methylpropanoyl-CoA <=> Butanoyl-CoA

Compounds:
Butanoyl-CoA (C00136, C25H42N7O17P3S)
2-Methylpropanoyl-CoA (C00630, C25H42N7O17P3S)

Substrate-product pairs:
Butanoyl-CoA / 2-Methylpropanoyl-CoA (RC00464)

Enzymes:
isobutyryl-CoA mutase (EC 5.4.99.13)

Cross-references:
RHEA: 13144
